# The Phage Portal Protein 3 (PPP3) Family (TC 1.W.3)

Transporter Classification Database family. Class 1: Channels/Pores; subclass 1.W: . Superfamily: Phage Portal Protein (PPP) Superfamily.

The Phage Portal Protein 3 (PPP3) Family

Members of this family form the portal vertex of the capsid (Rishovd et al. 1994). This portal plays important roles in head assembly, genome packaging, neck/tail attachment, and genome ejection. The portal protein multimerizes as a single ring-shaped homododecamer arranged around a central channel. It also binds to the terminase subunits to form the packaging machine.

The portal structure has been implicated in several aspects of the bacteriophage life cycle, including capsid assembly initiation and DNA packaging. Rishovd et al. 1994 presented evidence that P2 gene Q codes for the P2 and P4 portal protein. First, microsequencing showed that capsid protein h6 is derived from gpQ, most probably by proteolytic cleavage. Second, antibodies against gpQ bind to the portal structure in disrupted P2 phage virions, as observed by electron microscopy. Third, gpQ partially purified from an overexpressing plasmid assembled into portal-like structures. They also showed by microsequencing that capsid protein h7 is encoded by the P2 scaffold gene, O, and is probably derived from gpO by proteolytic cleavage. All essential capsid proteins of P2 and P4 are proteolytically cleaved during the morphogenetic process (Rishovd et al. 1994).